NTF3 activates NTRK3 signaling

Organism: Homo sapiens
Source: Reactome R-HSA-9034013; GO: positive regulation of neurotrophin TRK receptor signaling pathway (GO:0051388)

NTRK3 (TRKC) is activated by binding to its ligand neurotrophin-3 (NTF3, also known as NT-3). Ligand binding induces dimerization of NTRK3 and trans-autophosphorylation of dimerized receptors on conserved tyrosine residues in the cytoplasmic tail. Autophosphorylated tyrosines serve as docking sites for binding of adaptor proteins that mediate downstream signaling (Lamballe et al. 1991, Philo et al. 1994, Tsoulfas et al. 1996, Huang and Reichardt 2001, Werner et al. 2014).
References, PMID: 11520916, 8621434, 1653651, 7961713, 25196463

Parent pathway: Signaling by NTRK3 (TRKC)

Steps in order:

Step 1. NTF3 binds NTRK3
Reaction: NTF3 homodimer [extracellular region] + 2 NTRK3 [plasma membrane] => NTF3:NTRK3 homodimer [plasma membrane]
Neurtrophin-3 (NTF3, also known as NT-3) is the main ligand for the neuronal receptor tyrosine kinase NTRK3 (TRKC) (Lamballe et al. 1991). NTRK3 is not activated by other member of the neurotrophin family (NGF, BDNF and NTF4) (Lamballe et al. 1991, Ip et al. 1993). Binding to the NTF3 homodimer induces dimerization of the NTRK3 (TRKC) receptor, so that the stoichiometry of the ligand:receptor complex is 2:2 (Philo et al. 1994). In the study by Philo et al., a recombinant human NTF3 was used with a recombinant extracellular region of NTRK3, but the origin of NTRK3 was not specified.
Where:
  NTF3 homodimer = complex of 2 NTF3
  NTF3:NTRK3 homodimer = complex of NTF3 homodimer, 2 NTRK3
References, PMID: 7679912, 1653651, 7961713
Leads to: step 2

Step 2. NTRK3 dimers trans-autophosphorylate
Reaction: NTF3:NTRK3 homodimer [plasma membrane] + 10 ATP [cytosol] => NTF3:p-5Y-NTRK3 homodimer [plasma membrane] + 10 ADP [cytosol]
Enzyme or catalyst: NTF3:NTRK3 homodimer [plasma membrane], protein tyrosine kinase activity (EC 2.7.10.2)
NTRK3 (TRKC), activated by NTF3 binding, trans-autophosphorylates on tyrosine residues in the intracellular domain (Urfer et al. 1995, Yuen and Mobley 1999, Huang and Reichardt 2001). Tyrosine residue Y516 of NTRK3 was directly shown to be autophosphorylated (Werner et al. 2014), while tyrosine residues Y705, Y709, Y710 and Y834 are predicted to be phosphorylated based on sequence similarity with NTRK2 (TRKB).
Where:
  NTF3:p-5Y-NTRK3 homodimer = complex of NTF3 homodimer, 2 p-5Y-NTRK3
  p-5Y-NTRK3: with O4'-phospho-L-tyrosine at 516, O4'-phospho-L-tyrosine at 705, O4'-phospho-L-tyrosine at 709, O4'-phospho-L-tyrosine at 710, O4'-phospho-L-tyrosine at 834
References, PMID: 7796806, 11520916, 10486198, 25196463
Leads on, in another pathway, to: Protein tyrosine phosphatases dephosphorylate NTRK3 (in Signaling by NTRK3 (TRKC)); Activated NTRK3 binds PLCG1 (in Activated NTRK3 signals through PLCG1); Activated NTRK3 binds SRC (in Activated NTRK3 signals through PI3K); Activated NTRK3 binds SHC1 (in Activated NTRK3 signals through RAS); Activated NTRK3 binds IRS1 (in Activated NTRK3 signals through PI3K); Activated NTRK3 binds PI3K (in Activated NTRK3 signals through PI3K)

Participating genes (2): NTF3, NTRK3